KERATAN-6-SULFATE (cpd27330) in ModelSEED biochemistry

formula C28H42N2O33R2S4, charge -4; SMILES *O[C@@H]1O[C@H](COS(=O)(=O)[O-])[C@@H](O[C@@H]2O[C@H](COS(=O)(=O)[O-])[C@H](O)[C@H](O[C@@H]3O[C@H](COS(=O)(=O)[O-])[C@@H](O[C@@H]4O[C@H](COS(=O)(=O)[O-])[C@H](O)[C@H](O*)[C@H]4O)[C@H](O)[C@H]3NC(C)=O)[C@H]2O)[C@H](O)[C@H]1NC(C)=O

Synonyms: a keratan 6-sulfate; a keratan sulfate; a kerato 6'-sulfate; a kerato sulfate

MetaCyc KERATAN-6-SULFATE

Formed in:
- 3-phosphoadenylylsulfate + KERATAN <=> Adenosine 3-5-bisphosphate + KERATAN-6-SULFATE (rxn19960, EC 2.8.2.21)
Consumed in:
- H2O + KERATAN-6-SULFATE <=> Oligosaccharides (rxn17895, EC 3.2.1.103)